Coenzyme F0 biosynthesis in Methanococcus aeolicus (strain ATCC BAA-1280 / DSM 17508 / OCM 812 / Nankai-3)

Class: Cofactor biosynthesis

Member: 7,8-didemethyl-8-hydroxy-5-deazariboflavin synthase, gene cofG (Maeo_0911), UniProt A6UVH0, EC 4.3.1.32
  5-amino-5-(4-hydroxybenzyl)-6-(D-ribitylimino)-5,6-dihydrouracil + S-adenosyl-L-methionine = 7,8-didemethyl-8-hydroxy-5-deazariboflavin + 5'-deoxyadenosine + L-methionine + NH4(+) + H(+) [RHEA:55204]
  Cofactors: [4Fe-4S] cluster
  Function: Catalyzes the radical-mediated synthesis of 7,8-didemethyl-8-hydroxy-5-deazariboflavin from 5-amino-5-(4-hydroxybenzyl)-6-(D-ribitylimino)-5,6-dihydrouracil.
  Evidence for the pathway: by sequence model
Member: 5-amino-6-(D-ribitylamino)uracil--L-tyrosine 4-hydroxyphenyl transferase, gene cofH (Maeo_0750), UniProt A6UV11, EC 2.5.1.147
  5-amino-6-(D-ribitylamino)uracil + L-tyrosine + S-adenosyl-L-methionine = 5-amino-5-(4-hydroxybenzyl)-6-(D-ribitylimino)-5,6-dihydrouracil + 2-iminoacetate + 5'-deoxyadenosine + L-methionine + H(+) [RHEA:55200]
  Cofactors: [4Fe-4S] cluster
  Function: Catalyzes the radical-mediated synthesis of 5-amino-5-(4-hydroxybenzyl)-6-(D-ribitylimino)-5,6-dihydrouracil from 5-amino-6-(D-ribitylamino)uracil and L-tyrosine.
  Evidence for the pathway: by sequence model
